Caption: Representative anti-cancer bio-therapies of GSH-protected metal nanomaterials. (a) GSH-protected Au25 NCs mediate PTT and subsequent in vivo clearance pathways. Reprinted with permission from ref. 200. Copyright 2020 American Chemical Society. (b) Synthesis of Au18(SG)12(MTPB)2 and its switching of intracellular targeting organelles and PDT toward cancer cells. Reprinted with permission from ref. 201. Copyright 2018 Royal Society of Chemistry. (c) Schematic illustration of the RT therapeutic principle based on GSH-protected Au NCs. Reprinted with permission from ref. 50. Copyright 2018 American Chemical Society
Paper: Glutathione: a naturally occurring tripeptide for functional metal nanomaterials. Zhucheng Yang, et al. Chem Sci. 2025 Mar 13;16(16). PMC11931393, F12
Pathway figure: Glutathione: a naturally occurring tripeptide for functional metal nanomaterials
